EC 3.4.22.68: Ulp1 peptidase (BRENDA) (part 1 of 2)
Reaction: Hydrolysis of the alpha-linked peptide bond in the sequence Gly-Gly-/-Ala-Thr-Tyr at the C-terminal end of the small ubiquitin-like modifier (SUMO) propeptide, Smt3, leading to the mature form of the protein. A second reaction involves the cleavage of an epsilon-linked peptide bond between the C-terminal glycine of the mature SUMO and the lysine epsilon-amino group of the target protein
Class: Hydrolases > Acting on peptide bonds (peptidases) > Cysteine endopeptidases
Synonyms: C48.001, ELS1, ESD4, PFL1635w, SENP, SENP1, SENP2, SENP6, SENP7, small ubiquitin-like modifier protease, Small ubiquitin-related modifier protein 1 conjugate proteinase, Smt3-protein conjugate proteinase, SMT3IP1, SMT3IP1/SENP3, SUMO deconjugating protease, SUMO protease, SUMO protease 1, SUMO(Smt3)-specific protease, SUMO-specific protease, SUMO-specific protease 2, Ubl-specific protease 1, Ulp1, Ulp1 endopeptidase, Ulp1 protease

Protein in Saccharomyces cerevisiae: ULP1 (Q02724) [Li 1999, Mossessova 2000, Lima 2004, Malakhov 2004, Dobson 2005, Eckhoff 2015]; studied in [Li 2003, Elmore 2011, Lewicki 2015, Liang 2017, Babbal 2019, Jiang 2019, Peek 2018]; ULP1 (Q02724) (constructed strain contains a single ulp1-I615N mutation) [Soustelle 2004]
Natural substrates and products in Saccharomyces cerevisiae: SUMO-1 protein + H2O -> ? (the enzyme plays an essential role in the G2/M phase of the cell cycle) [Li 1999]; SUMO-1 protein + H2O -> ? (Ulp1 catalyzes two essential functions in the SUMO pathway: 1. the processing of full-length SUMO to its mature form and 2. deconjugation of SUMO from target proteins. Ulp1 can proteolyze large folded SUMO-conjugated proteins without altering their structure) [Mossessova 2000]; the enzyme is specifically required for cell cycle progression [Li 2003]; SMT3precursor + H2O -> ? [Li 2003]; SUMO-1 protein + H2O -> ? [Li 2003]
Substrates and products in Saccharomyces cerevisiae: His6-Smt3-hemagglutinin fusion protein + H2O -> ? [Li 1999]; His6-Smt3-Leu-beta-galactosidase + H2O -> ? [Li 1999]; His6-Smt3-Met-beta-galactosidase + H2O -> ? [Li 1999]; SUMO-1 protein + H2O -> ? [Li 1999, Mossessova 2000]; the NH2-terminal regulatory domain of Ulp1 restricts Ulp1 activity towards certain sumoylated proteins while enabling the cleavage of others, the COOH-terminal catalytic domain of Ulp1 is both necessary and sufficient for the essential function of the protein in cell cycle progression and for Smt3 precursor cleavage [Li 2003]; small ubiquitin-like modifier protein + H2O -> ? (product: Ulp1 catalyzes the proteolytic processing of SUMO to its mature form) [Lima 2004, Malakhov 2004]; SUMO-GFP fusion substrate + H2O -> SUMO + GFP (pH 8.0, 25°C, in the presence of 5 mM 2-mercaptoethanol) [Malakhov 2004]; SUMO-MMP13 + H2O -> ? (cleavage occurs only to 60%) [Malakhov 2004]; Ulp1 is responsible for both removing SUMO/Smt3 from specific target proteins and for processing precursor SUMO into its conjugation-competent form. Multiple features in the catalytic domain of Ulp1 affect SUMO interactions, analysis of features of Ulp1 required for substrate targeting, structure-function analysis, overview. D451 is required for targeting of sumoylated proteins and the C580S mutation is required for retention of Ulp1 at the septin ring. Kap121-independent SUMO-targeting information resides in the catalytic domain of Ulp1. The Ulp1 Kap121-interacting domain (region 1), the Ulp1 Kap60/Kap95-interacting domain (region 2) and the catalytic domain (region 3) fail to interact with the Smt3-binding domain [Elmore 2011]; Ulp1 liberates poly-Smt3 from a substrate chain. In vitro, Ulp1 is highly active even in very low concentrations. Substrate specificity analysis of immobilized recombinant enzyme, overview [Eckhoff 2015]
Inhibitors (-) in Saccharomyces cerevisiae: there may be a connection between a defect in SUMO-1 conjugation to the PML protein and acute promyelocytic leukemia (ALP). Specific Ulp inhibitors can therefore have therapeutic value for ALP [Li 1999]; Ubiquitin aldehyde [Lima 2004]; Gu-HCl (500 mM reduces cleavage to 60%, 1 M reduces cleavage to 0%) [Malakhov 2004]; no inhibitory effects are observed with Triton X100 (1 M), imidazole (300 mM), reduced glutathione (20 mM), maltose (20 mM), glycerol (20% v/v), ethylene glycol (20% v/v), sucrose (20% w/v), ethanol (10% v/v) [Malakhov 2004]; NaCl (500 mM reduces cleavage to 60%, 1 M reduces cleavage to 30%) [Malakhov 2004]; Urea (2 M reduces cleavage to 95%, 3 M reduces cleavage to 5%) [Malakhov 2004]
Function in Saccharomyces cerevisiae: physiological function (Ulp1 facilitates sumoylation by processing precursor SUMO into its conjugation competent form. Conversely, Ulp1 also facilitates desumoylation by removing SUMO from nuclear and cytosolic proteins after conjugation. The essential small ubiquitin-like modifier, SUMO, protease Ulp1 is responsible for both removing SUMO/Smt3 from specific target proteins and for processing precursor SUMO into its conjugation-competent form) [Elmore 2011]; malfunction (an ulp1 temperature-sensitive strain ulp1-333SGG with inactivated enzyme Ulp1 at restrictive temperature accumulates unprocessed SUMO protein) [Lewicki 2015]; physiological function (the enzyme Ulp1 does not appear to play a major role in the inactivation of the SUMO stress response consisting of consist of a simple SUMO conjugation-deconjugation cycle, overview. Isozyme Ulp1 is required for activation of the SUMO pro-protein, but SUMO stress response does not require proteasome-mediated degradation or Ulp1 activity) [Lewicki 2015]; physiological function (the catalytic UD domains of both Saccharomyces cerevisiae ScUlp1 and Kluyveromyces marxianus KmUlp1 show a high degree of sequence conservation, complement a Ulp1 deletion mutant in vivo, and process a SUMO precursor in vitro. Catalytically inactive recombinant fragments of the UD domains are able to efficiently bind a variety of purified SUMO isoforms and bind immobilized SUMO1 with nanomolar affinity) [Peek 2018]
Localisation in Saccharomyces cerevisiae: nuclear envelope (the NH2-terminal domain of the enzyme, residues between position 144 and 346, includes sequences necessary and sufficient to concentrate Ulp1 at nuclear envelope) [Li 2003]; nuclear pore complex [Lima 2004]; nucleus [Dobson 2005]; cytoplasm (Ulp1 localizes predominantly to nuclear pore complexes but also deconjugates sumoylated septins at the bud-neck of dividing cells. A 218-amino acid, substrate-trapping mutant of the catalytic domain of Ulp1, Ulp1(3) C580S is necessary and sufficient for septin localization) [Elmore 2011]; nuclear pore complex (Ulp1 localizes predominantly to nuclear pore complexes but also deconjugates sumoylated septins at the bud-neck of dividing cells) [Elmore 2011]
Variants in Saccharomyces cerevisiae: C580S (site-directed mutagenesis, generation of a catalytically inactive mutant of Ulp1, the mutant is greatly enriched at the septin ring of dividing yeast cells. The 218-amino acid, substrate-trapping mutant of the catalytic domain of Ulp1 is necessary and sufficient for septin localization) [Elmore 2011]; D451N (the mutation destroys an essential salt bridge formed between Smt3 and Ulp1) [Elmore 2011]; D451N/C580S (site-directed mutagenesis, abolished accumulation of the full-length Ulp1 double-mutant at the septin ring) [Elmore 2011]; I435V/N450S/I504T/C580S (site-directed mutagenesis, the mutant shows a reduced ability to enrich at the septin ring) [Elmore 2011]; generation of a collection of GFP-tagged Ulp1 truncations and domains that were expressed under control of the Ulp1 promoter. truncations and domains of Ulp1, that retain substrate targeting information, also localize to the septin ring in G2/M-arrested cells. Usage of the targeting and SUMO-binding properties of Ulp1(3)(C580S) to purify Smt3-modified proteins from cell extracts. Deletion of the entire SBS domain on the localization of Ulp1(3)(C580S). The Ulp1(3)(C580S)SBSDELTA construct does not localize to the septin ring in the majority of cells [Elmore 2011]; immobilization of isozyme Ulp1 via its C-terminal FLAG tag [Eckhoff 2015]
Subunits in Saccharomyces cerevisiae: x * 31000, SDS-PAGE [Malakhov 2004]
Molecular weight in Saccharomyces cerevisiae: 31000 Da (x * 31000, SDS-PAGE) [Malakhov 2004]
pH optimum in Saccharomyces cerevisiae: 8-9 [Malakhov 2004]; 8 (assay at) [Eckhoff 2015]
pH range in Saccharomyces cerevisiae: 6-10 [Malakhov 2004]
Temperature optimum in Saccharomyces cerevisiae: 22-37 °C [Malakhov 2004]; 30 °C (assay at) [Eckhoff 2015]
Temperature range in Saccharomyces cerevisiae: 4-37 °C [Malakhov 2004]
Storage in Saccharomyces cerevisiae: -70°C, 50% glycerol, 75 mM Tris-HCl pH 8.0, 0.5 mM DTT, 1 mM EDTA, 6 months, no detectable decay of activity [Malakhov 2004]
Crystal structure in Saccharomyces cerevisiae: Ulp1-Smt3 crystal structure, hanging drop vapor diffusion [Mossessova 2000]
Cloning in Saccharomyces cerevisiae: expression in Escherichia coli [Lima 2004, Malakhov 2004, Soustelle 2004, Babbal 2019]; expression of wild-type and mutant enzymes, expression of the SBS domain as a SBS-GFP fusion protein [Elmore 2011]; isozyme Ulp1, expression of recombinant FLAG-tagged and maltosse-binding protein-fused isozyme Ulp1, containing a TEV protease recognition site, in Escherichia coli strain BL21, recombinant expression of GST-tagged isozyme Ulp1 [Eckhoff 2015]
Purification in Saccharomyces cerevisiae: recombinant FLAG-tagged and maltose-binding protein-fused isozyme Ulp1, containing a TEV protease recognition site, from Escherichia coli strain BL21 by affinity chromatography [Eckhoff 2015]
Application in Saccharomyces cerevisiae: medicine (there may be a connection between a defect in SUMO-1 conjugation to the PML protein and acute promyelocytic leukemia (ALP). Specific Ulp inhibitors can therefore have therapeutic value for ALP) [Li 1999]; biotechnology (substrate-trapping Ulp1(3)(C580S) interacts robustly with human SUMO1, SUMO2 and SUMO2 chains, making it a potentially useful tool for the analysis and purification of SUMO-modified proteins) [Elmore 2011]; molecular biology (usage of the targeting and small ubiquitin-like modifier, SUMO, binding properties of Ulp1(3)(C580S) to purify Smt3-modified proteins from cell extracts) [Elmore 2011]; synthesis (immobilization of Ulp1 as a tool for cleavage of the SUMO tag of recombinant proteins. Ulp1 immobilized on N-hydroxysuccinimide-activated Sepharose maintains 95% substrate-cleavage ability and significantly enhanced pH and thermal stability. The immobilized Ulp1 can tolerate 15% (v/v) DMSO and 20% (v/v) ethanol. It can be reused for more than 15 batch reactions with 90% activity retention) [Liang 2017]; synthesis (optimization of expression of the catalytic domain. Optimization of cultivation conditions at shake flask results in Ulp1 expression of 195 mg/l in TB medium. Ni-NTA affinity purification of Ulp1 using 0.1% Triton X-100, 0.01mM DTT, 0.02mM EDTA and 1% glycerol leads to a purity of about 95% with a recovery yield of 80% and specific activity of 398600 U/mg. The protease cleaves the SUMO tag even at 1:10,000 enzyme to substrate ratio The in vivo cleavage of SUMO tag via coexpression strategy also results in more than 80% cleavage of SUMO fusion protein) [Babbal 2019]; synthesis (comparison of Ulp1 protease in active upon expression as inclusion bodies and soluble protein. Fusion of the N-terminal selfassembling peptide GFIL8 to Ulp1 increases production of active inclusion bodies in Escherichia coli. Attachment of the N-terminal cellulose-binding module facilitates the immobilization on regenerated amorphous cellulose with a binding capacity up to about 235 mg protein per gram of cellulose. The immobilized soluble Ulp1 maintains about 42% initial cleavage activity with repetitive use, whereas the aggregated Ulp1 loses its cleavage capacity after cleaving the protein substrate once. Crosslinking of inclusion bodies using glutaraldehyde inactivates Ulp1) [Jiang 2019]
Names used in Saccharomyces cerevisiae: Ubl-specific protease 1 [Lima 2004]; Ulp1 [Lima 2004, Malakhov 2004, Soustelle 2004, Dobson 2005, Elmore 2011, Eckhoff 2015, Lewicki 2015]; Ulp1 endopeptidase [Lima 2004]; SUMO protease 1 [Malakhov 2004]; Ulp1 protease [Dobson 2005, Elmore 2011]; SUMO protease [Elmore 2011]; SUMO(Smt3)-specific protease [Eckhoff 2015]; SUMO-specific protease [Eckhoff 2015, Lewicki 2015]

Protein in Homo sapiens: studied in [Mukhopadhyay 2010, Alegre 2011]
Natural substrates and products in Homo sapiens: small ubiquitin-related modifier-CENP-I + H2O <=> small ubiquitin-related modifier-protein + CENP-I (SUMO-specific proteases, SENPs, reversibly remove small ubiquitin-related modifier-protein, SUMO, from the SUMOylated proteins) [Mukhopadhyay 2010]; small ubiquitin-related modifier-protein + H2O <=> small ubiquitin-related modifier-protein + protein (SUMO-specific proteases, SENPs, reversibly remove small ubiquitin-related modifier-protein, SUMO, from the SUMOylated proteins) [Alegre 2011]
Substrates and products in Homo sapiens: substrate specificities of different SENPS with different SUMOs, wild-types and mutants, very detailed overview. the SENP6 and SENP7 subclass displays a clear proteolytic cleavage preference for SUMO2/3 isoformsm structural determinants, overview. Identification of a unique sequence insertion in the SENP6 and SENP7 subclass that is essential for their proteolytic activity and that forms a more extensive interface with SUMO during the proteolytic reaction. Structure-based comparisons combined with biochemical and mutagenesis analysis reveal Loop 1 insertion in SENP6 and SENP7 as a platform to discriminate between SUMO1 and SUMO2/3 isoforms in this subclass of the SUMO protease family. Loop 1 SENP7 interacts with SUMO2. Deconjugation of diSUMO2(D71K) with SENP7 loop 1 mutant constructs, although proteolytic cleavage of diSUMO2(D71K) substrate shows a decrease in the proteolytic activity for all SENP7 constructs tested, including the wild type form. Mutation D71K, on the surface of SUMO2 distant from the cleavage site, can produce marked defects in the proteolytic activity of SENP7, with an approximately loss of 20fold with respect to the diSUMO2 wild type reaction [Alegre 2011]
KM in Homo sapiens: Michaelis-Menten steady-state kinetics are performed for SENP6 by introduction of S9C and C52A point mutants into SUMO1 and SUMO1 mutant A68N/H71D to allow for fluorophore addition [Alegre 2011]
Function in Homo sapiens: evolution (SENP1 is a member of SENP family) [Xu 2011]; malfunction (slencing of SENP1 inhibits growth and colony formation of DLD-1 cells, results in G1-phase arrest, and upregulates the expression of some CDK inhibitors, overview) [Xu 2011]; physiological function (SENP1 is essential for cell growth in the colon cancer cell line. SENP1 might play a role in cell cycle regulation of colon cancer cells) [Xu 2011]; malfunction (cells lacking SENP6 show defects in spindle assembly and metaphase chromosome congression. A subset of proteins become undetectable on inner kinetochores after SENP6 depletion, particularly the CENP-H/I/K complex, whereas other changes in kinetochore composition mimick defects previously reported to result from CENP-H/I/K depletion, SENP6 depletion results in loss of the CENP-H/I/K complex from kinetochores, detailed overview) [Mukhopadhyay 2010]; physiological function (the SUMO protease SENP6 is essential for inner kinetochore assembly. SENP6 stabilizes CENP-I by antagonizing RNF4, RNF4, a ubiquitin ligase which targets polysumoylated proteins for proteasomal degradation. CENP-I is degraded through the action of RNF4) [Mukhopadhyay 2010]; evolution (in humans, the SENP/ULP protease family is comprised of seven members, six are SUMO-specific proteases, SENP1, SENP2, SENP3, SENP5, SENP6, and SENP7, whereas one is specific for another ubiquitin-like protein, Nedd8, or SENP8, also named DEN1 or NEDP1. SENP6 and SENP7 are the most divergent members in their conserved catalytic domain) [Alegre 2011]; physiological function (SUMO proteases can regulate the amounts of SUMO-conjugated proteins in the cell by cleaving off the isopeptidic bond between SUMO and the target protein) [Alegre 2011]
Localisation in Homo sapiens: nucleoplasm (SENP6 and SENP7) [Alegre 2011]
Source tissue in Homo sapiens: HeLa cell [Mukhopadhyay 2010]
Variants in Homo sapiens: K691A (site-directed mutagenesis of SENP7) [Alegre 2011]; K691E (site-directed mutagenesis of SENP7) [Alegre 2011]; P686G/P687G/P688G/P689G (site-directed mutagenesis of SENP7) [Alegre 2011]
pH optimum in Homo sapiens: 8 (assay at) [Alegre 2011]
Temperature optimum in Homo sapiens: 37 °C (assay at) [Alegre 2011]
Cloning in Homo sapiens: expression of catalytic domains of human SENP2-(364-589), SENP6-(637-1112), and SENP7-(662-984) and of mutant SENP-7s in Escherichia coli [Alegre 2011]
Purification in Homo sapiens: recombinant catalytic domains of human SENP2-(364-589), SENP6-(637-1112), and SENP7-(662-984) and of mutant SENP-7s from Escherichia coli by metal affinity chromatography and gel filtration [Alegre 2011]
Names used in Homo sapiens: SENP6 [Mukhopadhyay 2010, Alegre 2011]; small ubiquitin-like modifier protease [Mukhopadhyay 2010]; SUMO protease [Mukhopadhyay 2010, Alegre 2011]; SENP7 [Alegre 2011]

Protein in Arabidopsis thaliana: ULP1A (Q8GYL3), ESD4 (Q94F30) (ULP1A (Q8GYL3): ELS1; ESD4 (Q94F30): ESD4) [Hermkes 2011]
Natural substrates and products in Arabidopsis thaliana: small ubiquitin-related modifier-protein + H2O <=> small ubiquitin-related modifier-protein + protein (SUMO-specific proteases, SENPs, reversibly remove small ubiquitin-related modifier-protein, SUMO, from the SUMOylated proteins) [Hermkes 2011]
Substrates and products in Arabidopsis thaliana: ELS1, but not ELS1C461S, is capable of cleaving the extension oV the carboxyl terminus of SUMO1 [Hermkes 2011]
Function in Arabidopsis thaliana: malfunction (growth defects caused by loss of ESD4 function are not due to increased synthesis of the stress signal salicylic acid, enzyme depletion causes delay in flowering) [Hermkes 2011]; malfunction (growth defects caused by loss of ESD4 function are not due to increased synthesis of the stress signal salicylic acid. ELS1 depletion causes no measurable alterations in flowering and leaf development) [Hermkes 2011]; active site residue is Cys461 [Hermkes 2011]; physiological function (SUMO protease ESD4 and ESD4-like SUMO protease 1, i.e. ELS1 or AtULP1a, show close sequence similarity, but different properties and are functionally distinct, overview) [Hermkes 2011]
Localisation in Arabidopsis thaliana: cytoplasm [Hermkes 2011]; membrane [Hermkes 2011]; not in the nucleus [Hermkes 2011]
Source tissue in Arabidopsis thaliana: flower [Hermkes 2011]; leaf [Hermkes 2011]; seedling [Hermkes 2011]; silique [Hermkes 2011]
Variants in Arabidopsis thaliana: C461S (site-directed mutagenesis, ELS1C461S is not capable of cleaving the extension oV the carboxyl terminus of SUMO1) [Hermkes 2011]; plant enzymes ELS1 and ESD4 differ in their ability to complement yeast Ulp1 mutants, mutant phenotypes, overview [Hermkes 2011]
Cloning in Arabidopsis thaliana: gene ESD4, DNA and amino acid sequence determination, genotyping [Hermkes 2011]; gene ULP1A, DNA and amino acid sequence determination, genotyping, recombinant expression in Arabidopsis thaliana plants and in leaves of Nicotioana bentamiana using transfection via Agrobacterium tumefaciens. An expressed GFP-ELS1 construct has a generally non-nuclear localization, being detectable at membranes and in the cytoplasm [Hermkes 2011]
Names used in Arabidopsis thaliana: ELS1 (an ESD4 homologue) [Hermkes 2011]; ESD4 [Hermkes 2011]; SUMO protease [Hermkes 2011]

Protein in Mus musculus: isozymes SENP2, SENP2-M, and SENP2-S [Jiang 2011]; studied in [Nishida 2011]
Natural substrates and products in Mus musculus: small ubiquitin-related modifier-Mdm2 + H2O <=> small ubiquitin-related modifier-protein + Mdm2 (co-localization of SENP2 with SUMO conjugated Mdm2. SUMO conjugation of Mdm2 induces its co-localization and association with SENP2 at the PML bodies) [Jiang 2011]; small ubiquitin-related modifier-protein + H2O <=> small ubiquitin-related modifier-protein + protein (SUMO-specific proteases, SENPs, reversibly remove small ubiquitin-related modifier-protein, SUMO, from the SUMOylated proteins) [Jiang 2011]
Substrates and products in Mus musculus: small ubiquitin-related modifier-Mdm2 + H2O <=> small ubiquitin-related modifier-protein + Mdm2 (SENP2 catalyzes the desumoylation process of Mdm2) [Jiang 2011]
Function in Mus musculus: malfunction (targeted disruption of SENP2 impairs the G-S transition required for mitotic and endoreupliation cell cycles during expansion of trophoblast stem cells and their differentiation into polyploidy cells, respectively. The disruption disturbs the subcellular distribution and SUMO modification of Mdm2, leading to interference with p53 degradation. SUMO conjugated Mdm2 is elevated in the SENP2-null cells) [Jiang 2011]; SUMO conjugation of Mdm2 induces its co-localization and association with SENP2 at the PML bodies [Jiang 2011]; physiological function (the key genetic pathway SENP2-Mdm2-p53 is essential for trophoblast development, mechanism underlying the isoform-specific SENP2 mediated regulation of Mdm2 critical for genome integrity in p53-induced cellular stress, overview. SENP2 catalyzes the desumoylation process of Mdm2. Dynamic SUMO modification is involved in a variety of cellular processes, including protein trafficking, transcriptional regulation, cell survival and death, and protein stability. High levels of SENP2, but not the other two forms, SENP2-M and SENP2-S, drastically diminished the cellular levels of p53. SENP2-mediated downregulation of p53 and p21, but not SENP2-mediated desumoylation of Mdm2, is sensitive to the Nutlin-3 treatment) [Jiang 2011]; physiological function (nucleolar SUMO-specific protease, SMT3IP1/SENP3, controls the p53Mdm2 pathway. SMT3IP1 interacts with p53 and Mdm2, and desumoylates both proteins. SMT3IP1 bound to the acidic domain of Mdm2, which also mediates the p53 interaction, and competes with p53 for binding. Increasing expression of SMT3IP1 suppresses Mdm2-mediated p53 ubiquitination and subsequent proteasomal degradation. Desumoylation activity of SMT3IP1 is not necessary for p53 stabilization) [Nishida 2011]
Localisation in Mus musculus: nucleus [Nishida 2011]
Source tissue in Mus musculus: trophoblast [Jiang 2011]; trophoblast stem cell [Jiang 2011]
Variants in Mus musculus: a genetic mutation inactivating all three gene products of SENP2 is generated by alternative splicing [Jiang 2011]
Cloning in Mus musculus: expression of SENP1 and SENP2 isozymes in HCT-116 cells [Jiang 2011]; expression of FLAG-SMT3IP1 in COS-7 cells, coexpression with His6-ubiquitin. Overexpression of SMT3IP1 in cells results in the accumulation of Mdm2 in the nucleolus and increased stability of the p53 protein [Nishida 2011]
Names used in Mus musculus: SENP2 [Jiang 2011]; SUMO-specific protease 2 [Jiang 2011]; SMT3IP1 [Nishida 2011]; SMT3IP1/SENP3 [Nishida 2011]; SUMO-specific protease [Nishida 2011]

Protein in Plasmodium falciparum: studied in [Ponder 2011]
Natural substrates and products in Plasmodium falciparum: small ubiquitin-related modifier-protein + H2O <=> small ubiquitin-related modifier-protein + protein (SUMO-specific proteases, SENPs, reversibly remove small ubiquitin-related modifier-protein, SUMO, from the SUMOylated proteins) [Ponder 2011]
Substrates and products in Plasmodium falciparum: PfSENP1 has unique substrate sequence specificity, comparison to human SENPs, mutational analysis, overview [Ponder 2011]
Inhibitors (-) in Plasmodium falciparum: 3-[(4-[[2-([(2R,3R)-3-[benzyl(cyclohexa-1,3-dien-1-ylmethyl)carbamoyl]-3-chlorooxiran-2-yl]carbonyl)-2-(carboxymethyl)hydrazinyl]carbonyl]benzyl)carbamoyl]benzoic acid (partial inhibition of the enzyme) [Ponder 2011]; 3-[(4-[[2-[(2E)-4-[bis(naphthalen-1-ylmethyl)amino]-4-oxobut-2-enoyl]-2-(carboxymethyl)hydrazinyl]carbonyl]benzyl)carbamoyl]benzoic acid [Ponder 2011]; 3-[(4-[[2-[4-[bis(naphthalen-1-ylmethyl)amino]-2,3-dichloro-4-oxobutanoyl]-2-(carboxymethyl)hydrazinyl]carbonyl]benzyl)carbamoyl]benzoic acid (the chlorohydrin form of JCP-666 may inhibit the target SENP by SN2-like displacement of the chloride by the active site cysteine) [Ponder 2011]; 3-[(4-[[2-[4-[bis(naphthalen-1-ylmethyl)amino]-3-chloro-2-hydroxy-4-oxobutanoyl]-2-(carboxymethyl)hydrazinyl]carbonyl]benzyl)carbamoyl]benzoic acid (i.e. JCP-666) [Ponder 2011]; hSUMO-VS (human SUMO protein modified with a vinyl sulfone reactive group after the C-terminal di-glycine, contains the full length SUMO protein fused to a reactive vinyl sulfone group, an irreversible inhibitor of SENP proteases) [Ponder 2011]; inhibitor screening, overview. No inhibition by 3-[(4-[[2-[[(2R,3R)-3-(benzylcarbamoyl)-3-chlorooxiran-2-yl]carbonyl]-2-(carboxymethyl)hydrazinyl]carbonyl]benzyl)carbamoyl]benzoic acid, i.e. JCP-667 [Ponder 2011]; N-ethylmaleimide (NEM, blocks SENP activity by acting as a general alkylating agent that modifies the active site cysteine in parasite lysates) [Ponder 2011]; VEA-260 [Ponder 2011]
Function in Plasmodium falciparum: evolution (Plasmodium falciparum has only two predicted SENP proteases whereas human hosts have six SENPs) [Ponder 2011]
Source tissue in Plasmodium falciparum: parasites in human red blood cells [Ponder 2011]
Cloning in Plasmodium falciparum: expression of the wild-type full-length PfSENP1 and the catalytic domain of PfSENP1 [Ponder 2011]
Names used in Plasmodium falciparum: PFL1635w [Ponder 2011]; SENP [Ponder 2011]; SENP1 [Ponder 2011]; SUMO deconjugating protease [Ponder 2011]; SUMO-specific protease [Ponder 2011]

Protein in Schizosaccharomyces pombe: ulp1 (O42957) [Lima 2004, Nie 2015]
Substrates and products in Schizosaccharomyces pombe: small ubiquitin-like modifier protein + H2O -> ? (product: Ulp1 catalyzes the proteolytic processing of SUMO to its mature form) [Lima 2004]
Function in Schizosaccharomyces pombe: physiological function (in fission yeast lacking nucleoporin Nup132 (Sc/HuNUP133), Ulp1 is delocalized and can no longer antagonize sumoylation of the PIAS family SUMO E3 ligase, Pli1. Consequently, SUMO chain-modified Pli1 is targeted for proteasomal degradation by the concerted action of a SUMO-targeted ubiquitin ligase (STUbL) and Cdc48-Ufd1-Npl4) [Nie 2015]; physiological function (in fission yeast lacking nucleoporin Nup132, Ulp1 is delocalized and can no longer antagonize sumoylation of the PIAS family SUMO E3 ligase, Pli1. Pli1 is targeted for proteasomal degradation by the concerted action of a SUMO-targeted ubiquitin ligase (STUbL) and Cdc48-Ufd1-Npl4) [Nie 2015]
Names used in Schizosaccharomyces pombe: Ubl-specific protease 1 [Lima 2004]; Ulp1 [Lima 2004, Nie 2015]; Ulp1 endopeptidase [Lima 2004]

References:
[Li 1999] Li, S.J.; Hochstrasser, M. A new protease required for cell-cycle progression in yeast (1999), Nature, 398, 246-251.
[Mossessova 2000] Mossessova, E.; Lima, C.D. Ulp1-SUMO crystal structure and genetic analysis reveal conserved interactions and a regulatory element essential for cell growth in yeast (2000), Mol. Cell, 5, 865-876.
[Li 2003] Li, S.J.; Hochstrasser, M. The Ulp1 SUMO isopeptidase: distinct domains required for viability, nuclear envelope localization, and substrate specificity (2003), J. Cell. Biol., 160, 1069-1081.
[Lima 2004] Lima, C.D. Ulp1 endopeptidase (2004), Handbook of Proteolytic Enzymes (Barrett, A. J. ; Rawlings, N. D. ; Woessner, eds. ), 2, 1340-1344.
[Malakhov 2004] Malakhov, M.P.; Mattern, M.R.; Malakhova, O.A.; Drinker, M.; Weeks, S.D.; Butt, T.R. SUMO fusions and SUMO-specific protease for efficient expression and purification of proteins (2004), J. Struct. Funct. Genomics, 5, 75-86.
[Soustelle 2004] Soustelle, C.; Vernis, L.; Freon, K.; Reynaud-Angelin, A.; Chanet, R.; Fabre, F.; Heude, M. A new Saccharomyces cerevisiae strain with a mutant Smt3-deconjugating Ulp1 protein is affected in DNA replication and requires Srs2 and homologous recombination for its viability (2004), Mol. Cell. Biol., 24, 5130-5143.
[Dobson 2005] Dobson, M.J.; Pickett, A.J.; Velmurugan, S.; Pinder, J.B.; Barrett, L.A.; Jayaram, M.; Chew, J.S. The 2 microm plasmid causes cell death in Saccharomyces cerevisiae with a mutation in Ulp1 protease (2005), Mol. Cell. Biol., 25, 4299-4310.
[Xu 2011] Xu, Y.; Li, J.; Zuo, Y.; Deng, J. Wang, L.S.; Chen, G.Q.: SUMO-specific protease 1 regulates the in vitro and in vivo growth of colon cancer cells with the upregulated expression of CDK inhibitors (2011), Cancer Lett., 309, 78-84.
[Jiang 2011] Jiang, M.; Chiu, S.Y.; Hsu, W. SUMO-specific protease 2 in Mdm2-mediated regulation of p53 (2011), Cell Death Differ., 18, 1005-1015.
[Mukhopadhyay 2010] Mukhopadhyay, D.; Arnaoutov, A.; Dasso, M. The SUMO protease SENP6 is essential for inner kinetochore assembly (2010), J. Cell Biol., 188, 681-692.
[Nishida 2011] Nishida, T.; Yamada, Y. The nucleolar SUMO-specific protease SMT3IP1/SENP3 attenuates Mdm2-mediated p53 ubiquitination and degradation (2011), Biochem. Biophys. Res. Commun., 406, 285-291.
[Elmore 2011] Elmore, Z.C.; Donaher, M.; Matson, B.C.; Murphy, H.; Westerbeck, J.W.; Kerscher, O. Sumo-dependent substrate targeting of the SUMO protease Ulp1 (2011), BMC Biol., 9, 74.
[Ponder 2011] Ponder, E.; Albrow, V.; Leader, B.; Bekes, M.; Mikolajczyk, J.; Fonovic, U.; Shen, A.; Drag, M.; Xiao, J.; Deu, E.; Campbell, A.; Powers, J.; Salvesen, G.; Bogyo, M. Functional characterization of a SUMO deconjugating protease of Plasmodium falciparum using newly identified small molecule inhibitors (2011), Chem. Biol., 18, 711-721.
[Alegre 2011] Alegre, K.; Reverter, D. Swapping small ubiquitin-like modifier (SUMO) isoform specificity of SUMO proteases SENP6 and SENP7 (2011), J. Biol. Chem., 286, 36142-36151.
[Hermkes 2011] Hermkes, R.; Fu, Y.-F.; Nuerrenberg, K.; Budhiraja, R.; Schmelzer, E.; Elrouby, N.; Dohmen, R.J.; Bachmair, A.; Coupland, G. Distinct roles for Arabidopsis SUMO protease ESD4 and its closest homolog ELS1 (2011), Planta, 233, 63-73.
[Eckhoff 2015] Eckhoff, J.; Dohmen, R.J. In vitro studies reveal a sequential mode of chain processing by the yeast SUMO-specific protease Ulp2 (2015), J. Biol. Chem., 19, 12268-12281.
[Lewicki 2015] Lewicki, M.C.; Srikumar, T.; Johnson, E.; Raught, B. The S. cerevisiae SUMO stress response is a conjugation-deconjugation cycle that targets the transcription machinery (2015), J. Proteomics, 118, 39-48.
[Liang 2017] Liang, Q.; Huang, Z.; Zhang, Y.; Li, H. Immobilization of Ulp1 protease on NHS-activated Sepharose a useful tool for cleavage of the SUMO tag of recombinant proteins (2017), Biotechnol. Lett., 39, 1025-1031 .
[Babbal 2019] Babbal, B.; Adivitiya, B.; Mohanty, S.; Khasa, Y.P. Bioprocess optimization for the overproduction of catalytic domain of ubiquitin-like protease 1 (Ulp1) from S. cerevisiae in E. coli fed-batch culture (2019), Enzyme Microb. Technol., 120, 98-109 .
[Nie 2015] Nie, M.; Boddy, M.N. Pli1(PIAS1) SUMO ligase protected by the nuclear pore-associated SUMO protease Ulp1SENP1/2 (2015), J. Biol. Chem., 290, 22678-22685 .
[Jiang 2019] Jiang, L.; Xiao, W.; Zhou, X.; Wang, W.; Fan, J. Comparative study of the insoluble and soluble Ulp1 protease constructs as carrier free and dependent protein immobilizates (2019), J. Biosci. Bioeng., 127, 23-29 .
[Peek 2018] Peek, J.; Harvey, C.; Gray, D.; Rosenberg, D.; Kolla, L.; Levy-Myers, R.; Yin, R.; McMurry, J.; Kerscher, O. SUMO targeting of a stress-tolerant Ulp1 SUMO protease (2018), PLoS ONE, 13, e0191391 .